MNXR174699: monosaccharide-transporting ATPase

Reaction: beta-neuraminic acid (MNXM1108449) [side 1] + H(+) (MNXM1) [side 1] + ADP (MNXM40333) [side 1] + phosphate (MNXM9) [side 1] = beta-neuraminic acid (MNXM1108449) [side 2] + ATP (MNXM3) [side 1] + H2O (WATER) [side 1]
Mass and charge balanced. Transport between compartments.
Compounds:
- beta-neuraminic acid (MNXM1108449; chebi:49022), C9H17NO8, charge 0, SMILES N[C@H]1[C@H]([C@H](O)[C@H](O)CO)O[C@](O)(C(=O)O)C[C@@H]1O
- H(+) (MNXM1; mnx:PROTON), H, charge 1, SMILES [H+]
- ADP (MNXM40333; chebi:456216), C10H12N5O10P2, charge -3, SMILES NC1=NC=NC2=C1N=CN2[C@@H]1O[C@H](COP(=O)([O-])OP(=O)([O-])[O-])[C@@H](O)[C@H]1O
- phosphate (MNXM9; chebi:43474), HO4P, charge -2, SMILES [H]OP(=O)([O-])[O-]
- ATP (MNXM3; chebi:30616), C10H12N5O13P3, charge -4, SMILES NC1=NC=NC2=C1N=CN2[C@@H]1O[C@H](COP(=O)([O-])OP(=O)([O-])OP(=O)([O-])[O-])[C@@H](O)[C@H]1O
- H2O (WATER; mnx:WATER), H2O, charge 0, SMILES [H]O[H]
EC numbers: 3.6.3.17 (Transferred entry: 7.5.2.8)

The same reaction in each source database:
- ModelSEED rxn18377 (monosaccharide-transporting ATPase; 3.6.3.17-RXN.ce.metaexp.CPD-10760_CPD-10760; ATP phosphohydrolase (monosaccharide-importing)): H2O [inside] + ATP [inside] + Neuraminic acid [outside] = ADP [inside] + Phosphate [inside] + H+ [inside] + Neuraminic acid [inside]
